CD300C
Organism: Homo sapiens
Protein name: CMRF35-like molecule 6

Receptors in cell-cell communication lists:
1. IGSF5 (Immunoglobulin superfamily member 5): listed by Cellinker (via LIANA), NicheNet v2
2. NTNG1 (Netrin-G1): listed by Cellinker (via LIANA), NicheNet v2
3. PTPRO (Receptor-type tyrosine-protein phosphatase O): listed by NicheNet v2